insulin-like neuropeptide
KEGG ortholog K19764
Symbol: INS7

Pathways
Longevity regulating pathway - worm (map04212)
Longevity regulating pathway - multiple species (map04213)

Genes in model organisms
Caenorhabditis elegans (nematode): ins-7

References
Kawli T and Tan MW. Neuroendocrine signals modulate the innate immunity of Caenorhabditis elegans through insulin signaling. Nat Immunol 9:1415-24 (2008) doi:10.1038/ni.1672
